Ankrah2021 - Genome scale metabolic model of Drosophila gut microbe Acetobacter tropicalis (BioModels MODEL2002040004): Pyrimidine metabolism (deoxyribonucleotide phosphorylation)
Organism: Acetobacter tropicalis
2 reactions and 3 genes.

- CDP + Reduced thioredoxin → dCDP + H2O + Oxidized thioredoxin in the cytoplasm. Ribonucleoside-diphosphate reductase (CDP) (EC 1.17.4.1), encoded by AtDm6_2837 or AtDm6_2836.
- ADP + dCDP ⇌ ATP + dCMP in the cytoplasm. Cytidylate kinase (dCMP) (EC 2.7.4.14), encoded by AtDm6_1111.

Genes: AtDm6_2837, AtDm6_2836, AtDm6_1111